Organism: Aliivibrio salmonicida (strain LFI1238) (Vibrio salmonicida (strain LFI1238))

Member: Cobyric acid synthase, gene cobQ (VSAL_II0783), UniProt B6ES52
  Function: Catalyzes amidations at positions B, D, E, and G on adenosylcobyrinic A,C-diamide. NH(2) groups are provided by glutamine, and one molecule of ATP is hydrogenolyzed for each amidation.
  Evidence for the pathway: by sequence model

Pathway: adenosylcobalamin biosynthesis (cofactor biosynthesis) in Aliivibrio salmonicida (strain LFI1238) (Vibrio salmonicida (strain LFI1238)).
